Caption: Proposed polycarbonates depolymerization pathways. Ring‐closing decarboxylative depolymerization pathway to epoxides (RCDD, left), and cyclic ring‐closing depolymerization pathway to cyclic carbonate (RCD, right)
Paper: En Route Toward Sustainable Polycarbonates via Large Cyclic Carbonates. Francesco Della Monica, et al. ChemSusChem. 2025 Jun 09;18(14). PMC12270377, S27
Pathway figure: Proposed polycarbonates depolymerization pathways
